# Microcytic hypochromic anemia (disorder)
Organism: Homo sapiens
Source: DisGeNet, disease

Members (2):
1. IRX5, TF